hel (ZFIN:ZDB-GENE-070117-2122)
GO-CAM causal activity model. Organism: Danio rerio.

Annotated activities:
- ZDB-GENE-070117-2122 acts causally upstream of or within heart contraction [mutant phenotype: PMID 9007249]